MNXR181522: alcohol dehydrogenase [NAD(P)+]

Reaction: (S)-cis-verbenol + NADP(+) = decanal + NADPH
Not balanced or not checked.
Compounds:
- (S)-cis-verbenol (MNXM30094; chebi:233296), C10H16O, charge 0, SMILES CC1=C[C@H](O)[C@H]2C[C@@H]1C2(C)C
- NADP(+) (MNXM5; chebi:58349), C21H25N7O17P3, charge -3, SMILES NC(=O)C1=CC=C[N+]([C@@H]2O[C@H](COP(=O)([O-])OP(=O)([O-])OC[C@H]3O[C@@H](N4C=NC5=C4N=CN=C5N)[C@H](OP(=O)([O-])[O-])[C@@H]3O)[C@@H](O)[C@H]2O)=C1
- decanal (MNXM7260; chebi:31457), C10H20O, charge 0, SMILES CCCCCCCCCC=O
- NADPH (MNXM738702; chebi:57783), C21H26N7O17P3, charge -4, SMILES NC(=O)C1=CN([C@@H]2O[C@H](COP(=O)([O-])OP(=O)([O-])OC[C@H]3O[C@@H](N4C=NC5=C4N=CN=C5N)[C@H](OP(=O)([O-])[O-])[C@@H]3O)[C@@H](O)[C@H]2O)C=CC1
EC numbers: 1.1.1.71 (alcohol dehydrogenase [NAD(P)(+)])

The same reaction in each source database:
- ModelSEED rxn36196 (alcohol dehydrogenase [NAD(P)+]; ALCOHOL-DEHYDROGENASE-NADP+-RXN.c.metaexp.CPD-8490_CPD-8832_NADP_NADPH; alcohol dehydrogenase [NAD(P)]; alcohol:NAD(P)+ oxidoreductase; aldehyde reductase (NADPH/NADH); retinal reductase): NADP + 5 H+ + (+)-cis-verbenol = NADPH + Decanal
